MNXR180695: long-chain-fatty-acid-[acyl-carrier-protein] ligase (18:0)

Reaction: diphosphate + a stearoyl-[acp] + AMP = octadecanoate + ATP + ACP
Not balanced or not checked.

The same reaction in each source database:
- ModelSEED rxn34745 (long-chain-fatty-acid-[acyl-carrier-protein] ligase (18:0); R_AACPS6): ATP + ocdca + ACP = PPi + AMP + H+ + Stearoyl-[acyl-carrier protein]
